Caption: Pyridine biosynthesis pathway with putative enzyme assignments identified by our program
Paper: A Bayesian method for identifying missing enzymes in predicted metabolic pathway databases. Michelle L Green, et al. BMC Bioinformatics. 2004;5:76-76. PMC446185, F8
Pathway figure: Pyridine biosynthesis pathway with putative enzyme assignments identified by our program
